Ligand: mepacrine
Type: synthetic organic

Targets:
-  (pIC50 8.1; plasmodium falciparum nf54; [3H]-hypoxanthine incorporation; PMID 9182108)
-  (pIC50 7.4; plasmodium falciparum k1; [3H]-hypoxanthine incorporation; PMID 9182108)